# hacd-1, Protein HACD-1 (Caenorhabditis elegans)

Lipid-related gene in the LIPID MAPS Proteome Database (LMP008260). Gene ID 178638. UniProt O44608.

Synonyms: CELE_R09B5.6
GO function: 3-hydroxyacyl-CoA dehydrogenase activity (IEA); NAD+ binding (IEA)
GO process: fatty acid metabolic process (IEA)
Domains: 3-hydroxyacyl-CoA dehydrogenase; 3-hydroxyacyl-CoA dehydrogenase, C-terminal; 3-hydroxyacyl-CoA dehydrogenase, NAD binding; 3-hydroxyacyl-CoA dehydrogenase, conserved site; 6-phosphogluconate dehydrogenase, C-terminal-like; Dehydrogenase, multihelical; NAD(P)-binding domain